Organism: Oryza sativa subsp. indica (Rice)

Sub-pathway: alpha-D-mannose 1-phosphate from D-fructose 6-phosphate
Step 2 of 2: Phosphomannomutase, gene PMM, UniProt Q259G4, EC 5.4.2.8
  alpha-D-mannose 1-phosphate = D-mannose 6-phosphate [RHEA:11140]
  Cofactors: Mg(2+)
  Location: Cytoplasm
  Evidence for the pathway: curator inference

Pathway: GDP-alpha-D-mannose biosynthesis (nucleotide-sugar biosynthesis) in Oryza sativa subsp. indica (Rice).
